Reaction: Inositol 1,2,3,4-tetrakisphosphate (MNXM167996) + phosphate (MNXM9) = 1D-myo-inositol 1,2,3,4,5-pentakisphosphate (MNXM733901) + H2O (WATER)
Not balanced or not checked.
Compounds:
- Inositol 1,2,3,4-tetrakisphosphate (MNXM167996; sabiorkM:23064)
- phosphate (MNXM9; chebi:43474), HO4P, charge -2, SMILES [H]OP(=O)([O-])[O-]
- 1D-myo-inositol 1,2,3,4,5-pentakisphosphate (MNXM733901; chebi:177294), C6H7O21P5, charge -10, SMILES O=P([O-])([O-])O[C@@H]1[C@@H](OP(=O)([O-])[O-])[C@H](OP(=O)([O-])[O-])[C@@H](O)[C@H](OP(=O)([O-])[O-])[C@@H]1OP(=O)([O-])[O-]
- H2O (WATER; mnx:WATER), H2O, charge 0, SMILES [H]O[H]

The same reaction in each source database:
- SABIO-RK: H2O + Inositol 1,2,3,4,5-pentakisphosphate = Phosphate + Inositol 1,2,3,4-tetrakisphosphate

Names: phosphoinositide 5-phosphatase
EC numbers: 3.1.3.36 (phosphoinositide 5-phosphatase)
Source identifiers: SABIO-RK 7970
MetaNetX MNXR133592
